L-arginine biosynthesis III (via N-acetyl-L-citrulline)

9 reactions in ModelSEED biochemistry, ordered through shared intermediates.

1. hydrogen-carbonate:L-glutamine amido-ligase (ADP-forming, carbamate-phosphorylating) (rxn00414): H2O + 2 ATP + L-Glutamine + H2CO3 <=> 2 ADP + Phosphate + L-Glutamate + 2 H+ + Carbamoylphosphate. EC 6.3.5.5; dG'0 -4.0 +/- 2.0 kcal/mol (dGPredictor)
2. acetyl-CoA:L-glutamate N-acetyltransferase (rxn00192): Acetyl-CoA + L-Glutamate <=> CoA + H+ + N-Acetyl-L-glutamate. EC 2.3.1.1; dG'0 -7.5 +/- 1.7 kcal/mol (dGPredictor)
3. ATP:N-acetyl-L-glutamate 5-phosphotransferase (rxn01917): ATP + N-Acetyl-L-glutamate <=> ADP + n-acetylglutamyl-phosphate. EC 2.7.2.8; dG'0 7.6 +/- 0.8 kcal/mol (eQuilibrator)
4. N-acetyl-L-glutamate-5-semialdehyde:NADP+ 5-oxidoreductase (phosphrylating) (rxn02465): NADP + Phosphate + 2-Acetamido-5-oxopentanoate <=> NADPH + H+ + n-acetylglutamyl-phosphate. EC 1.2.1.38; dG'0 2.7 +/- 0.4 kcal/mol (eQuilibrator)
5. N2-Acetyl-L-ornithine:2-oxoglutarate aminotransferase (rxn01637): 2-Oxoglutarate + N-Acetylornithine <=> L-Glutamate + 2-Acetamido-5-oxopentanoate. EC 2.6.1.11
6. 2-(Nomega-L-arginino)succinate arginine-lyase (fumarate-forming) (rxn00802): L-Argininosuccinate <=> L-Arginine + Fumarate. EC 4.3.2.1; dG'0 2.8 +/- 0.0 kcal/mol (openTECR)
7. L-Citrulline:L-aspartate ligase (AMP-forming) (rxn01434): ATP + L-Aspartate + Citrulline <=> PPi + AMP + H+ + L-Argininosuccinate. EC 6.3.4.5; dG'0 -1.4 +/- 1.8 kcal/mol (openTECR)
8. carbamoyl-phosphate:N2-acetyl-L-ornithine carbamoyltransferase (rxn05012): Carbamoylphosphate + N-Acetylornithine <=> Phosphate + H+ + N-Acetyl-L-citrulline. EC 2.1.3.9
9. N-acetyl-L-citrulline amidohydrolase (rxn15972): H2O + N-Acetyl-L-citrulline <=> Acetate + Citrulline. EC 3.5.1.16; dG'0 -0.7 +/- 1.7 kcal/mol (dGPredictor)

Classes: L-arginine Biosynthesis; Proteinogenic Amino Acid Biosynthesis; Amino Acid Biosynthesis